# glutathione: 5-HPETE oxidoreductase
KEGG reaction R07034

[Equation]
2 Glutathione + 5(S)-HPETE <=> Glutathione disulfide + 5(S)-HETE + H2O

[Compounds]
- H2O (C00001, H2O)
- Glutathione (C00051, C10H17N3O6S)
- Glutathione disulfide (C00127, C20H32N6O12S2)
- 5(S)-HETE (C04805, C20H32O3)
- 5(S)-HPETE (C05356, C20H32O4)

[Substrate-product pairs]
- Glutathione / Glutathione disulfide (RC00011)
- 5(S)-HETE / 5(S)-HPETE (RC00982)

[Pathways]
- Arachidonic acid metabolism (map00590)
- Metabolic pathways (map01100)

[Enzymes]
- phospholipid-hydroperoxide glutathione peroxidase (EC 1.11.1.12)

[Orthologs]
- phospholipid-hydroperoxide glutathione peroxidase (GPX4, K05361): human GPX4

[References]
- Li C et al. Activation of Glutathione Peroxidase 4 as a Novel Anti-inflammatory Strategy. Front Pharmacol 9:1120 (2018) PMID:30337875
